GMNN (Homo sapiens): relations recorded in Comparative Toxicogenomics Database
Pathway Commons computed the links between genes from records about chemicals. Many just mean that two genes share a chemical or a treatment in the cited papers.

GMNN has its expression controlled by PIK3CA [PMID 20453058].
GMNN is affected by 17beta-estradiol [PMID 16474171, 25210133, 32145629]; 2,3,7,8-tetrachlorodibenzodioxine [PMID 20702594, 22298810, 22574217, 26377647, 34747641]; CH-223191 [PMID 28655636]; Copper [PMID 20971185]; Enterolactone [PMID 19167446]; Lactic Acid [PMID 30851411]; N(alpha)-methyl-L-tryptophan [PMID 31054353]; Resveratrol [PMID 19167446, 23557933]; Selenium [PMID 19244175]; Silver [PMID 26014281]; aflatoxin B1 [PMID 22100608]; antimycin A [PMID 33512557]; aristolochic acid A [PMID 33212167]; azathioprine [PMID 22623647]; azoxystrobin [PMID 33512557]; benzo[a]pyrene [PMID 21715664, 27901495, 32234424]; benzo[a]pyrene diol epoxide I [PMID 20382639, 26238291]; bis(2-chloroethyl) sulfide [PMID 25102026]; bisphenol A [PMID 16474171, 23557687, 25181051, 25912373, 29275510, 30903817 and 2 more]; caffeine [PMID 35688186]; calcitriol [PMID 21592394]; chromium(6+) [PMID 21670593]; cisplatin [PMID 27392435]; copper(II) sulfate [PMID 19549813]; coumarin [PMID 35688186].
GMNN is affected by coumestrol [PMID 19167446]; cyclosporin A [PMID 17942131, 20106945, 21632981, 25562108, 27989131]; dicrotophos [PMID 28302478]; dioxygen [PMID 26516004]; disodium selenite [PMID 24383545]; formaldehyde [PMID 23649840]; genistein [PMID 15256057, 16474171]; geraniol [PMID 27683099]; lead(0) [PMID 28903495]; methyl methanesulfonate [PMID 23649840]; nocodazole [PMID 21670593]; palbociclib [PMID 22869556]; paracetamol [PMID 17562736, 21420995, 22230336, 25458485, 33387578]; picoxystrobin [PMID 33512557]; piroxicam [PMID 21858171]; polychlorobiphenyl [PMID 16474171]; progesterone [PMID 18037150]; pyrimidifen [PMID 33512557]; sodium arsenite [PMID 34032870]; sunitinib [PMID 31533062]; tebufenpyrad [PMID 33512557]; temozolomide [PMID 31758290]; testosterone [PMID 21592394]; thapsigargin [PMID 22378314]; troglitazone [PMID 19140230].
GMNN is affected by valproic acid [PMID 25979313]; vorinostat [PMID 27188386].